Equilenin
organism not stated, Comparative Toxicogenomics Database, MeSH D004855

Interactions in context:
- TYR protein results in increased oxidation of Equilenin (PMID 22290292)
